Lymphoproliferative Disorders
Organism: Homo sapiens
Source: DisGeNet, disease

Members (6):
- CD27, IFNG, IL17A, ITK, SH2D1A, XIAP